RRM2B (Homo sapiens): relations recorded in HumanCyc
Pathway Commons derived these pairs by rule from the database's reactions. Any PMIDs belong to those reactions, and may not test the pair.

RRM2B catalyses a step that follows the step catalysed by A4GALT [PMID 10747952, 10748143, 11896312]; ABO [PMID 2121736]; ALG13; ALG5; B3GALNT1 [PMID 10993897, 12023287]; B3GALT1 [PMID 9582303]; B3GALT4 [PMID 1606358, 9312075, 21519903]; B3GALT5 [PMID 3349045, 10212226, 10837462]; B3GNT2 [PMID 9892646, 35508452]; B3GNT5 [PMID 11283017]; B4GALNT1 [PMID 1601877, 1606358, 7961890]; B4GALNT3; B4GALNT4; B4GALT1 [PMID 9857011, 11947697, 12763019]; B4GALT2 [PMID 9405390]; B4GALT3 [PMID 9405390]; B4GALT4 [PMID 9792633, 35508452]; B4GALT5; B4GALT6 [PMID 10320813]; CDK11A; DOLK; EXT1 [PMID 9620772, 9756849]; EXT2 [PMID 9620772, 9756849]; GALNT1 [PMID 7592619, 8690719]; GALNT10.
RRM2B catalyses a step that follows the step catalysed by GALNT11; GALNT12; GALNT13; GALNT14; GALNT15; GALNT16; GALNT17; GALNT18; GALNT2; GALNT3; GALNT4; GALNT5; GALNT6; GALNT7; GALNT8; GALNT9; GALNTL6; GBGT1 [PMID 23255552]; GCNT2 [PMID 8449405, 11739194]; GCNT3 [PMID 9915862, 35508452]; GNE; HAS1; HAS2; HAS3; LALBA [PMID 11947697].
RRM2B catalyses a step that follows the step catalysed by NADK [PMID 11594753]; NAXD [PMID 21994945]; OGT [PMID 2137449]; PIGA; PIGC; PIGH; PIGP; PIGQ; PIGY; UGCG [PMID 8643456]; UGT1A4 [PMID 1898728, 12433823, 14570768]; UGT1A8 [PMID 17875670]; UGT2B11 [PMID 1352209, 2249376, 8301571, 12433823, 14570768, 14680362]; UGT8 [PMID 9125199, 25519837].